Regulon: UxuR regulon
Organism: Bacillus licheniformis DSM 13
Source: RegPrecise 3
Regulator type: Transcription factor
Regulation mode: repressor
Size: 6 genes in 1 operons
Method: comparative genomics reconstruction; positions are relative to the first gene's start codon
Biological process: Glucuronate utilization
Effector: Aldotetraouronic acid
Regulator family: GntR/Others
Regulator locus tag: BLi01354
Regulog: UxuR - Bacillales

Regulated operons:
- uxuR-uxmD-uxuA-uxuB-yjmD2-exuT. Site: CAGCCATACTTGTATGGTAG at -44 (score 6). Genes: uxuR (BLi01354): Transcriptional regulator of glucuronate utilization, GntR family; uxmD (BLi01355): Predicted mannuronate dehydrogenase (EC 1.1.1.131); uxuA (BLi01356): Mannonate dehydratase (EC 4.2.1.8); uxuB (BLi01357): D-mannonate oxidoreductase (EC 1.1.1.57); yjmD2 (BLi01358): Oxidoreductase, zinc-binding dehydrogenase family (EC 1.1.1.-); exuT (BLi01359): Hexuronate transporter.
